Causal activity model. Organism: Mus musculus.

1. activity of Mfsd8 [mutant phenotype: PMID 35087090]
   occurs in: neuron [PMID 35087090]
   is causally upstream of or within protein stabilization [mutant phenotype: PMID 35087090]
2. activity of Mfsd8 [mutant phenotype: PMID 35087090]
   occurs in: mitochondrion [PMID 35087090]
   is causally upstream of or within reactive oxygen species metabolic process [mutant phenotype: PMID 35087090]
3. activity of Mfsd8 [mutant phenotype: PMID 35087090]
   occurs in: neuron [PMID 35087090]
   is causally upstream of or within mitochondrion organization [mutant phenotype: PMID 35087090]
4. activity of Mfsd8 [mutant phenotype: PMID 35087090]
   is causally upstream of or within glycolytic process [mutant phenotype: PMID 35087090]
5. activity of Mfsd8 [mutant phenotype: PMID 35087090]
   is causally upstream of or within gene expression [mutant phenotype: PMID 35087090]
6. activity of Mfsd8 [mutant phenotype: PMID 35087090]
   is causally upstream of or within autophagy [mutant phenotype: PMID 35087090]

Gene products: Mfsd8

Model: Mfsd8 mouse PMID:35087090